bovine serum albumin-corticosterone conjugate
Rattus norvegicus, Comparative Toxicogenomics Database, MeSH C439264

Interactions in context:
- bovine serum albumin-corticosterone conjugate results in increased phosphorylation of and results in increased activity of MAPK1 protein (PMID 15961565)
- bovine serum albumin-corticosterone conjugate results in increased phosphorylation of and results in increased activity of MAPK14 protein (PMID 15961565)
- bovine serum albumin-corticosterone conjugate results in increased phosphorylation of and results in increased activity of MAPK3 protein (PMID 15961565)
- bovine serum albumin-corticosterone conjugate results in increased phosphorylation of and results in increased activity of MAPK8 protein (PMID 15961565)
